GMP biosynthesis via salvage pathway in Photorhabdus laumondii subsp. laumondii (strain DSM 15139 / CIP 105565 / TT01) (Photorhabdus luminescens subsp. laumondii)

Class: Purine metabolism

Sub-pathway: GMP from guanine
Step 1 of 1: Xanthine-guanine phosphoribosyltransferase, gene gpt (plu1241), UniProt Q7N7B4, EC 2.4.2.-, 2.4.2.22
  guanine + 5-phospho-alpha-D-ribose 1-diphosphate => GMP + diphosphate [RHEA:25424]
  xanthine + 5-phospho-alpha-D-ribose 1-diphosphate => XMP + diphosphate [RHEA:10800]
  hypoxanthine + 5-phospho-alpha-D-ribose 1-diphosphate => IMP + diphosphate [RHEA:17973]
  Cofactors: Mg(2+)
  Location: Cell inner membrane; Peripheral membrane protein
  Evidence for the pathway: by sequence model
